Ortholog: RNA polymerase II-associated factor 1
KEGG ortholog K15174
Symbol: PAF1

[Pathways]
  MAPK signaling pathway - yeast (map04011)

[Functional classification]
  KEGG Orthology (KO) > Brite Hierarchies > Protein families: genetic information processing > Transcription machinery
  Transcription machinery > Eukaryotic type > RNA polymerase II system > Other transcription-related factors > PAF1 complex

[Genes in model organisms]
  Homo sapiens (human): PAF1
  Mus musculus (house mouse): Paf1
  Drosophila melanogaster (fruit fly): CG12674, atms
  Caenorhabditis elegans (nematode): pafo-1
  Saccharomyces cerevisiae (budding yeast): PAF1
  Arabidopsis thaliana (thale cress): ELF7
  Rattus norvegicus (rat): Paf1
  Danio rerio (zebrafish): paf1
  Schizosaccharomyces pombe (fission yeast): paf1
  Oryza sativa japonica (Japanese rice): 4344699

[References]
  Chen Y et al. DSIF, the Paf1 complex, and Tat-SF1 have nonredundant, cooperative roles in RNA polymerase II elongation. Genes Dev 23:2765-77 (2009) doi:10.1101/gad.1834709
  Sheldon KE et al. A Requirement for the Saccharomyces cerevisiae Paf1 complex in snoRNA 3' end formation. Mol Cell 20:225-36 (2005) doi:10.1016/j.molcel.2005.08.026
